Published model iMA945: Nucleotide Salvage Pathway
Organism: an organism that the file does not name
121 reactions.
The model file names no subsystems; reactions are grouped by the subsystem or pathway that their identifiers have in BiGG, VMH, KEGG or MetaCyc, so a group may be only a fragment of its pathway.

- 23cump + h2o => 3ump + h in the periplasm. 2',3'-cyclic-nucleotide phosphodiesterase (UMP) (periplasm) (EC 3.1.4.16), no gene assigned.
- 3ump + h2o => pi + uri in the periplasm. 3'-nucleotidase (UMP) (periplasm) (EC 3.1.3.6), no gene assigned.
- 23ccmp + h2o => 3cmp + h in the periplasm. 2',3'-cyclic-nucleotide phosphodiesterase (CMP) (periplasm) (EC 3.1.4.16), no gene assigned.
- 3cmp + h2o => cytd + pi in the periplasm. 3'-nucleotidase (CMP) (periplasm) (EC 3.1.3.6), no gene assigned.
- 23camp + h2o => 3amp + h in the periplasm. 2',3'-cyclic-nucleotide phosphodiesterase (AMP) (periplasm) (EC 3.1.4.16), no gene assigned.
- 3amp + h2o => adn + pi in the periplasm. 3'-nucleotidase (AMP) (periplasm) (EC 3.1.3.6), no gene assigned.
- 23cgmp + h2o => 3gmp + h in the periplasm. 2',3'-cyclic-nucleotide phosphodiesterase (GMP) (periplasm) (EC 3.1.4.16), no gene assigned.
- 3gmp + h2o => gsn + pi in the periplasm. 3'-nucleotidase (GMP) (periplasm) (EC 3.1.3.6), no gene assigned.
- amp + atp <=> 2 adp in the cytoplasm. adenylate kinase (EC 2.7.4.3), no gene assigned.
- amp + gtp <=> adp + gdp in the cytoplasm. adentylate kinase (GTP) (EC 2.7.4.10, 2.7.4.4), no gene assigned.
- atp => camp + ppi in the cytoplasm. adenylate cyclase (EC 4.6.1.1), no gene assigned.
- adprib + h2o => amp + 2 h + r5p in the cytoplasm. ADPribose diphosphatase (EC 3.6.1.13), no gene assigned.
- amp + h2o => ade + r5p in the cytoplasm. AMP nucleosidase (EC 3.2.2.4), no gene assigned.
- ade + prpp => amp + ppi in the cytoplasm. adenine phosphoribosyltransferase (EC 2.4.2.7, 2.4.2.8), no gene assigned.
- adn + pi <=> ade + r1p in the cytoplasm. purine-nucleoside phosphorylase (Adenosine) (EC 2.4.2.1), no gene assigned.
- dad-2 + pi <=> 2dr1p + ade in the cytoplasm. purine-nucleoside phosphorylase (Deoxyadenosine) (EC 2.4.2.1), no gene assigned.
- duri + pi <=> 2dr1p + ura in the cytoplasm. deoxyuridine phosphorylase (EC 2.4.2.1, 2.4.2.2, 2.4.2.3), no gene assigned.
- dgsn + pi <=> 2dr1p + gua in the cytoplasm. purine-nucleoside phosphorylase (Deoxyguanosine) (EC 2.4.2.1, 2.4.2.4), no gene assigned.
- din + pi <=> 2dr1p + hxan in the cytoplasm. purine-nucleoside phosphorylase (Deoxyinosine) (EC 2.4.2.1, 2.4.2.4), no gene assigned.
- pi + thymd <=> 2dr1p + thym in the cytoplasm. thymidine phosphorylase (EC 2.4.2.2, 2.4.2.4), no gene assigned.
- hxan + prpp => imp + ppi in the cytoplasm. hypoxanthine phosphoribosyltransferase (Hypoxanthine) (EC 2.4.2.8), no gene assigned.
- h2o + imp => ins + pi in the cytoplasm. 5'-nucleotidase (IMP) (EC 3.1.3.5, 3.1.3.99), no gene assigned.
- h2o + ins => hxan + rib-D in the cytoplasm. Inosine hydrolase (EC 3.2.2.1, 3.2.2.2, 3.2.2.8), no gene assigned.
- ins + pi <=> hxan + r1p in the cytoplasm. purine-nucleoside phosphorylase (Inosine) (EC 2.4.2.1, 2.4.2.15), no gene assigned.
- gsn + pi <=> gua + r1p in the cytoplasm. purine-nucleoside phosphorylase (Guanosine) (EC 2.4.2.1, 2.4.2.15), no gene assigned.
- gua + prpp => gmp + ppi in the cytoplasm. guanine phosphoribosyltransferase (EC 2.4.2.22, 2.4.2.7, 2.4.2.8), no gene assigned.
- atp + gmp <=> adp + gdp in the cytoplasm. guanylate kinase (GMP:ATP) (EC 2.7.4.8), no gene assigned.
- gmp + h2o => gsn + pi in the cytoplasm. 5'-nucleotidase (GMP) (EC 3.1.3.5), no gene assigned.
- atp + gsn => adp + gmp + h in the cytoplasm. guanosine kinase (EC 2.7.1.73), no gene assigned.
- pi + uri <=> r1p + ura in the cytoplasm. pyrimidine-nucleoside phosphorylase (uracil) (EC 2.4.2.2, 2.4.2.3), no gene assigned.
- prpp + ura => ppi + ump in the cytoplasm. uracil phosphoribosyltransferase (EC 2.4.2.9), no gene assigned.
- h2o + ump => pi + uri in the cytoplasm. 5'-nucleotidase (UMP) (EC 3.1.3.5), no gene assigned.
- gtp + uri => gdp + h + ump in the cytoplasm. uridine kinase (GTP:Uridine) (EC 2.7.1.48), no gene assigned.
- atp + ump <=> adp + udp in the cytoplasm. UMP kinase (EC 2.7.4.14, 2.7.4.22, 2.7.4.4), no gene assigned.
- atp + ins => adp + h + imp in the cytoplasm. insosine kinase (EC 2.7.1.73), no gene assigned.
- ap4a + h2o => 2 adp + 2 h in the cytoplasm. Ap4A hydrolase (EC 3.6.1.41), no gene assigned.
- ap5a + h2o => adp + atp + 2 h in the cytoplasm. Ap5A hydrolase (EC 3.6.1.61), no gene assigned.
- atp + h2o + h => itp + nh4 in the cytoplasm. ATP amine hydrolysis (spontaneous) (EC 3.5.4.17, 3.5.4.18), no gene assigned.
- amp + itp <=> adp + idp in the cytoplasm. adentylate kinase (ITP), no gene assigned.
- h2o + itp => h + idp + pi in the cytoplasm. nucleoside-triphosphatase (ITP) (EC 3.6.1, 3.6.1.5), no gene assigned.
- h2o + itp => h + imp + ppi in the cytoplasm. Nucleoside triphosphate pyrophosphorylase (itp) (EC 3.6.1.-, 3.6.1.8, 3.6.1.9), no gene assigned.
- cmp + h2o => csn + r5p in the cytoplasm. CMP nucleosidase (EC 3.2.2.10), no gene assigned.
- atp + cmp <=> adp + cdp in the cytoplasm. cytidylate kinase (CMP) (EC 2.7.4.14, 2.7.4.25), no gene assigned.
- atp + cdp <=> adp + ctp in the cytoplasm. nucleoside-diphosphate kinase (ATP:CDP) (EC 2.7.4.6), no gene assigned.
- ctp + h2o => cdp + h + pi in the cytoplasm. nucleoside-triphosphatase (CTP) (EC 3.6.1.15, 3.6.1.5), no gene assigned.
- cdp + trdrd => dcdp + h2o + trdox in the cytoplasm. ribonucleoside-diphosphate reductase (CDP) (EC 1.17.4.1), no gene assigned.
- atp + dcmp <=> adp + dcdp in the cytoplasm. cytidylate kinase (dCMP) (EC 2.7.4.13, 2.7.4.14, 2.7.4.25), no gene assigned.
- atp + dcdp <=> adp + dctp in the cytoplasm. nucleoside-diphosphate kinase (ATP:dCDP) (EC 2.7.4.6), no gene assigned.
- dctp + h2o => dcmp + h + ppi in the cytoplasm. Nucleoside triphosphate pyrophosphorylase (dctp) (EC 3.6.1.12, 3.6.1.65, 3.6.1.9), no gene assigned.
- dcmp + h2o => dcyt + pi in the cytoplasm. 5'-nucleotidase (dCMP) (EC 3.1.3.5, 3.1.3.89), no gene assigned.
- dcyt + h2o + h => duri + nh4 in the cytoplasm. deoxycytidine deaminase (EC 3.5.4.5), no gene assigned.
- atp + duri => adp + dump + h in the cytoplasm. deoxyuridine kinase (ATP:Deoxyuridine) (EC 2.7.1.145, 2.7.1.21), no gene assigned.
- dump + h2o => duri + pi in the cytoplasm. 5'-nucleotidase (dUMP) (EC 3.1.3.5, 3.1.3.89), no gene assigned.
- dump + mlthf => dhf + dtmp in the cytoplasm. thymidylate synthase (EC 2.1.1.45), no gene assigned.
- atp + dtmp <=> adp + dtdp in the cytoplasm. dTMP kinase (EC 2.7.4.12, 2.7.4.13, 2.7.4.9), no gene assigned.
- atp + dtdp <=> adp + dttp in the cytoplasm. nucleoside-diphosphate kinase (ATP:dTDP) (EC 2.7.4.6), no gene assigned.
- dttp + h2o => dtmp + h + ppi in the cytoplasm. Nucleoside triphosphate pyrophosphorylase (dttp) (EC 3.6.1.19, 3.6.1.9), no gene assigned.
- dtmp + h2o => pi + thymd in the cytoplasm. 5'-nucleotidase (dTMP) (EC 3.1.3.35, 3.1.3.5, 3.1.3.89), no gene assigned.
- atp + thymd => adp + dtmp + h in the cytoplasm. thymidine kinase (ATP:thymidine) (EC 2.7.1.145, 2.7.1.21), no gene assigned.
- atp + dump <=> adp + dudp in the cytoplasm. uridylate kinase (dUMP) (EC 2.7.4.13, 2.7.4.4, 2.7.4.9), no gene assigned.
- atp + dudp <=> adp + dutp in the cytoplasm. nucleoside-diphosphate kinase (ATP:dUDP) (EC 2.7.4.6), no gene assigned.
- dutp + h2o => dump + h + ppi in the cytoplasm. dUTP diphosphatase (EC 3.6.1.-, 3.6.1.23, 3.6.1.9), no gene assigned.
- cdp + grxrd => dcdp + grxox + h2o in the cytoplasm. ribonucleoside-diphosphate reductase (CDP) (glutaredoxin), no gene assigned.
- ctp + h2o => cmp + h + ppi in the cytoplasm. Nucleoside triphosphate pyrophosphorylase (ctp) (EC 3.6.1.65, 3.6.1.8, 3.6.1.9), no gene assigned.
- ctp + fldrd => dctp + fldox + h2o in the cytoplasm. ribonucleoside-triphosphate reductase (CTP) (flavodoxin), no gene assigned.
- gp4g + h2o => 2 gdp + 2 h in the cytoplasm. Gp4G hydrolase, no gene assigned.
- gtp + h2o + h => nh4 + xtp in the cytoplasm. GTP amine hydrolysis (spontaneous), no gene assigned.
- h2o + xtp => h + pi + xdp in the cytoplasm. nucleoside-triphosphatase (XTP) (EC 3.6.1), no gene assigned.
- h2o + xtp => h + ppi + xmp in the cytoplasm. Nucleoside triphosphate pyrophosphorylase (xtp) (EC 3.6.1.-, 3.6.1.66), no gene assigned.
- h2o + xmp => pi + xtsn in the cytoplasm. 5'-nucleotidase (XMP) (EC 3.1.3.5), no gene assigned.
- h2o + xtsn => rib-D + xan in the cytoplasm. Xanthosine hydrolase (EC 3.2.2.1), no gene assigned.
- prpp + xan => ppi + xmp in the cytoplasm. xanthine phosphoribosyltransferase (EC 2.4.2.22, 2.4.2.8), no gene assigned.
- atp + gdp <=> adp + gtp in the cytoplasm. nucleoside-diphosphate kinase (ATP:GDP) (EC 2.7.4.6), no gene assigned.
- atp + udp <=> adp + utp in the cytoplasm. nucleoside-diphosphate kinase (ATP:UDP) (EC 2.7.4.6), no gene assigned.
- h2o + utp => h + ppi + ump in the cytoplasm. Nucleoside triphosphate pyrophosphorylase (utp) (EC 3.6.1.8, 3.6.1.9), no gene assigned.
- fldrd + utp => dutp + fldox + h2o in the cytoplasm. ribonucleoside-triphosphate reductase (UTP) (flavodoxin), no gene assigned.
- atp + h + nicrnt <=> dnad + ppi in the cytoplasm. nicotinate-nucleotide adenylyltransferase (EC 2.7.7.1, 2.7.7.18), no gene assigned.
- h2o + xmp => pi + xtsn in the periplasm. 5'-nucleotidase (XMP) (EC 3.1.3.5), no gene assigned.
- h2o + imp => ins + pi in the periplasm. 5'-nucleotidase (IMP) (EC 3.1.3.5, 3.1.3.99), no gene assigned.
- dimp + h2o => din + pi in the periplasm. 5'-nucleotidase (dIMP) (periplasm), no gene assigned.
- dump + h2o => duri + pi in the periplasm. 5'-nucleotidase (dUMP) (EC 3.1.3.5, 3.1.3.89), no gene assigned.
- h2o + ump => pi + uri in the periplasm. 5'-nucleotidase (UMP) (EC 3.1.3.5), no gene assigned.
- dcmp + h2o => dcyt + pi in the periplasm. 5'-nucleotidase (dCMP) (EC 3.1.3.5, 3.1.3.89), no gene assigned.
- cmp + h2o => cytd + pi in the cytoplasm. 5'-nucleotidase (CMP) (EC 3.1.3.5, 3.1.3.91), no gene assigned.
- cytd + h2o + h => nh4 + uri in the cytoplasm. cytidine deaminase (EC 3.5.4.5), no gene assigned.
- cytd + gtp => cmp + gdp + h in the cytoplasm. cytidine kinase (GTP) (EC 2.7.1.213, 2.7.1.48), no gene assigned.
- cmp + h2o => cytd + pi in the periplasm. 5'-nucleotidase (CMP) (EC 3.1.3.5, 3.1.3.91), no gene assigned.
- dtmp + h2o => pi + thymd in the periplasm. 5'-nucleotidase (dTMP) (EC 3.1.3.35, 3.1.3.5, 3.1.3.89), no gene assigned.
- damp + h2o => dad-2 + pi in the periplasm. 5'-nucleotidase (dAMP) (EC 3.1.3.5, 3.1.3.89), no gene assigned.
- amp + h2o => adn + pi in the cytoplasm. 5'-nucleotidase (AMP) (EC 3.1.3.5), no gene assigned.
- adn + h2o + h => ins + nh4 in the cytoplasm. Adenosine deaminase (EC 3.5.4.4), no gene assigned.
- adn + atp => adp + amp + h in the cytoplasm. adenosine kinase (EC 2.7.1.20, 2.7.1.74), no gene assigned.
- amp + h2o => adn + pi in the periplasm. 5'-nucleotidase (AMP) (EC 3.1.3.5), no gene assigned.
- dgmp + h2o => dgsn + pi in the periplasm. 5'-nucleotidase (dGMP) (EC 3.1.3.5, 3.1.3.89), no gene assigned.
- gmp + h2o => gsn + pi in the periplasm. 5'-nucleotidase (GMP) (EC 3.1.3.5), no gene assigned.
- gtp + h2o => gdp + h + pi in the cytoplasm. nucleoside-triphosphatase (GTP) (EC 3.6.1.15, 3.6.1.5, 3.6.5.1), no gene assigned.
- gtp + h2o => gmp + h + ppi in the cytoplasm. Nucleoside triphosphate pyrophosphorylase (gtp) (EC 3.6.1.-, 3.6.1.8, 3.6.1.9), no gene assigned.
- atp + h2o => amp + h + ppi in the cytoplasm. Nucleoside triphosphate pyrophosphorylase (atp) (EC 3.6.1.8, 3.6.1.9), no gene assigned.
- gtp + h2o => gsn + pppi in the cytoplasm. Nucleoside triphosphate tripolyhydrolase, no gene assigned.
- adp + trdrd => dadp + h2o + trdox in the cytoplasm. ribonucleoside-diphosphate reductase (ADP) (EC 1.17.4.1), no gene assigned.
- atp + damp <=> adp + dadp in the cytoplasm. deoxyadenylate kinase (EC 2.7.4.11, 2.7.4.13, 2.7.4.3), no gene assigned.
- atp + dadp <=> adp + datp in the cytoplasm. nucleoside-diphosphate kinase (ATP:dADP) (EC 2.7.4.6), no gene assigned.
- datp + h2o + h => ditp + nh4 in the cytoplasm. dATP amine hydrolysis (spontaneous), no gene assigned.
- ditp + h2o => didp + h + pi in the cytoplasm. nucleoside-triphosphatase (dITP), no gene assigned.
- ditp + h2o => dimp + h + ppi in the cytoplasm. Nucleoside triphosphate pyrophosphorylase (ditp) (EC 3.6.1.-, 3.6.1.66), no gene assigned.
- dimp + h2o => din + pi in the cytoplasm. 5'-nucleotidase (dIMP), no gene assigned.
- datp + h2o => damp + h + ppi in the cytoplasm. Nucleoside triphosphate pyrophosphorylase (datp) (EC 3.6.1.19, 3.6.1.9), no gene assigned.
- damp + h2o => dad-2 + pi in the cytoplasm. 5'-nucleotidase (dAMP) (EC 3.1.3.5, 3.1.3.89), no gene assigned.
- dad-2 + h2o + h => din + nh4 in the cytoplasm. Deoxyadenosine deaminase (EC 3.5.4.4), no gene assigned.
- adp + grxrd => dadp + grxox + h2o in the cytoplasm. ribonucleoside-diphosphate reductase (ADP) (glutaredoxin), no gene assigned.
- gdp + trdrd => dgdp + h2o + trdox in the cytoplasm. ribonucleoside-diphosphate reductase (GDP) (EC 1.17.4.1), no gene assigned.
- atp + dgmp <=> adp + dgdp in the cytoplasm. deoxyguanylate kinase (dGMP:ATP) (EC 2.7.4.12, 2.7.4.13, 2.7.4.8), no gene assigned.
- atp + dgdp <=> adp + dgtp in the cytoplasm. nucleoside-diphosphate kinase (ATP:dGDP) (EC 2.7.4.6), no gene assigned.
- dgtp + h2o => dgmp + h + ppi in the cytoplasm. Nucleoside triphosphate pyrophosphorylase (dgtp) (EC 3.6.1.-, 3.6.1.19, 3.6.1.9), no gene assigned.
- dgmp + h2o => dgsn + pi in the cytoplasm. 5'-nucleotidase (dGMP) (EC 3.1.3.5, 3.1.3.89), no gene assigned.
- dgtp + h2o => dgsn + pppi in the cytoplasm. Nucleoside triphosphate tripolyhydrolase (EC 3.1.5.1), no gene assigned.
- gdp + grxrd => dgdp + grxox + h2o in the cytoplasm. ribonucleoside-diphosphate reductase (GDP) (glutaredoxin), no gene assigned.
- trdrd + udp => dudp + h2o + trdox in the cytoplasm. ribonucleoside-diphosphate reductase (UDP) (EC 1.17.4.1), no gene assigned.
- grxrd + udp => dudp + grxox + h2o in the cytoplasm. ribonucleoside-diphosphate reductase (UDP) (glutaredoxin), no gene assigned.
- atp + fldrd => datp + fldox + h2o in the cytoplasm. ribonucleoside-triphosphate reductase (ATP) (flavodoxin), no gene assigned.
- fldrd + gtp => dgtp + fldox + h2o in the cytoplasm. ribonucleoside-triphosphate reductase (GTP) (flavodoxin), no gene assigned.